Pathway figure: Comparison of the three different ways glucose can be metabolized: (1) Via anaerobe glycolysis: 6 energy equivalents (ATP) are produced
Paper: Glut-1 explains the evolutionary advantage of the loss of endogenous vitamin C-synthesis. Tabea C Hornung, et al. Evol Med Public Health. 2019;2019(1):221-231. PMC6915226, F7

Caption: Comparison of the three different ways glucose can be metabolized: (1) Via anaerobe glycolysis: 6 energy equivalents (ATP) are produced. (2) Via the hexose monophosphate pathway (HMP): 5 Energy and 6 reduction equivalents are generated. (3) The ascorbate synthesis produces 2 AA from 3 glucose molecules, one glucose molecule is needed for ATP production (glycolysis) to activate the remaining two glucose molecules.
